MNXR122466: xanthine dehydrogenase

Reaction: NADH (MNXM10) + H(+) (MNXM1) + 8-Hydroxypurine (MNXM731241) = 7H-purine (MNXM1102325) + NAD(+) (MNXM8) + H2O (WATER)
Mass and charge balanced.
Compounds:
- NADH (MNXM10; chebi:57945), C21H27N7O14P2, charge -2, SMILES NC(=O)C1=CN([C@@H]2O[C@H](COP(=O)([O-])OP(=O)([O-])OC[C@H]3O[C@@H](N4C=NC5=C4N=CN=C5N)[C@H](O)[C@@H]3O)[C@@H](O)[C@H]2O)C=CC1
- H(+) (MNXM1; mnx:PROTON), H, charge 1, SMILES [H+]
- 8-Hydroxypurine (MNXM731241; chebi:179178), C5H4N4O, charge 0, SMILES O=C1NC2=C(N=CN=C2)N1
- 7H-purine (MNXM1102325; chebi:17258), C5H4N4, charge 0, SMILES C1=NC=NC2=C1NC=N2
- NAD(+) (MNXM8; chebi:57540), C21H26N7O14P2, charge -1, SMILES NC(=O)C1=CC=C[N+]([C@@H]2O[C@H](COP(=O)([O-])OP(=O)([O-])OC[C@H]3O[C@@H](N4C=NC5=C4N=CN=C5N)[C@H](O)[C@@H]3O)[C@@H](O)[C@H]2O)=C1
- H2O (WATER; mnx:WATER), H2O, charge 0, SMILES [H]O[H]
EC numbers: 1.17.1.4 (xanthine dehydrogenase)

The same reaction in each source database:
- MetaCyc RXN-8753: purine + H2O + NAD+ => 8-hydroxypurine + NADH + H+
